Biotin biosynthesis in Xylella fastidiosa (strain M12)

Class: Cofactor biosynthesis

Member: 8-amino-7-oxononanoate synthase, gene bioF (Xfasm12_0710), UniProt B0U6J0, EC 2.3.1.47
  6-carboxyhexanoyl-[ACP] + L-alanine + H(+) = (8S)-8-amino-7-oxononanoate + holo-[ACP] + CO2 [RHEA:42288]
  Cofactors: pyridoxal 5'-phosphate
  Function: Catalyzes the decarboxylative condensation of pimeloyl-[acyl-carrier protein] and L-alanine to produce 8-amino-7-oxononanoate (AON), [acyl-carrier protein], and carbon dioxide.
  Evidence for the pathway: by sequence model
Member: Pimeloyl-[acyl-carrier protein] methyl ester esterase, gene bioH (Xfasm12_0709), UniProt B0U6I9, EC 3.1.1.85
  6-carboxyhexanoyl-[ACP] methyl ester + H2O = 6-carboxyhexanoyl-[ACP] + methanol + H(+) [RHEA:42700]
  Location: Cytoplasm
  Evidence for the pathway: by sequence model

Sub-pathway: biotin from 7,8-diaminononanoate
Step 1 of 2: ATP-dependent dethiobiotin synthetase BioD, gene bioD (Xfasm12_1637), UniProt B0U3W7, EC 6.3.3.3
  (7R,8S)-7,8-diammoniononanoate + CO2 + ATP = (4R,5S)-dethiobiotin + ADP + phosphate + 3 H(+) [RHEA:15805]
  Cofactors: Mg(2+)
  Location: Cytoplasm
  Evidence for the pathway: by sequence model
Step 2 of 2: Biotin synthase, gene bioB (Xfasm12_0050), UniProt B0U2A0, EC 2.8.1.6
  (4R,5S)-dethiobiotin + (sulfur carrier)-SH + 2 reduced [2Fe-2S]-[ferredoxin] + 2 S-adenosyl-L-methionine = (sulfur carrier)-H + biotin + 2 5'-deoxyadenosine + 2 L-methionine + 2 oxidized [2Fe-2S]-[ferredoxin] [RHEA:22060]
  Cofactors: [4Fe-4S] cluster, [2Fe-2S] cluster
  Function: Catalyzes the conversion of dethiobiotin (DTB) to biotin by the insertion of a sulfur atom into dethiobiotin via a radical-based mechanism.
  Evidence for the pathway: by sequence model
